aldehyde dehydrogenase (NADP(+))
Rhea reaction RHEA:25298

Enzyme classification: EC 1.2.1.4, aldehyde dehydrogenase (NADP(+))
Equation: acetaldehyde + NADP(+) + H2O = acetate + NADPH + 2 H(+)
Participants:
- acetaldehyde: CHEBI:15343; formula C2H4O, charge 0; SMILES CC=O
- NADP(+) [NADP(3−)]: CHEBI:58349; formula C21H25N7O17P3, charge -3; SMILES NC(=O)c1ccc[n+]([C@@H]2O[C@H](COP(=O)([O-])OP(=O)([O-])OC[C@H]3O[C@@H](n4cnc5c(N)ncnc54)[C@H](OP(=O)([O-])[O-])[C@@H]3O)[C@@H](O)[C@H]2O)c1
- H2O [water]: CHEBI:15377; formula H2O, charge 0; SMILES O
- acetate: CHEBI:30089; formula C2H3O2, charge -1; SMILES CC(=O)[O-]
- NADPH [NADPH(4−)]: CHEBI:57783; formula C21H26N7O17P3, charge -4; SMILES NC(=O)C1=CN([C@@H]2O[C@H](COP(=O)([O-])OP(=O)([O-])OC[C@H]3O[C@@H](n4cnc5c(N)ncnc54)[C@H](OP(=O)([O-])[O-])[C@@H]3O)[C@@H](O)[C@H]2O)C=CC1
- 2 x H(+) [hydron]: CHEBI:15378; formula H, charge 1; SMILES [H+]
Reaction SMILES (left to right): [H]C(C)=O.NC(=O)C1=CC=C[N+]([C@@H]2O[C@H](COP(=O)([O-])OP(=O)([O-])OC[C@H]3O[C@@H](N4C=NC5=C4N=CN=C5N)[C@H](OP(=O)([O-])[O-])[C@@H]3O)[C@@H](O)[C@H]2O)=C1.[H]O[H]>>CC(=O)[O-].NC(=O)C1=CN([C@@H]2O[C@H](COP(=O)([O-])OP(=O)([O-])OC[C@H]3O[C@@H](N4C=NC5=C4N=CN=C5N)[C@H](OP(=O)([O-])[O-])[C@@H]3O)[C@@H](O)[C@H]2O)C=CC1.[H+].[H+]
Status: approved, chemically balanced.
Gene Ontology function: GO:0140088 acetaldehyde dehydrogenase (NADP+) activity
Cross-references: EcoCyc RXN0-3962; MetaCyc RXN0-3962; KEGG R00711
Specific form of: an aldehyde + NADP(+) + H2O = a carboxylate + NADPH + 2 H(+) (RHEA:11888)

Enzymes curated in Swiss-Prot (5 proteins, 2 organisms):
- Escherichia coli (strain K12): puuC, Gamma-glutamyl-gamma-aminobutyraldehyde dehydrogenase (P23883; experimental; PMID:18668238, PMID:1840553); aldB, Aldehyde dehydrogenase B (P37685; experimental; PMID:15659684)
- Saccharomyces cerevisiae (strain ATCC 204508 / S288c) (Baker's yeast): ALD5, Aldehyde dehydrogenase 5, mitochondrial (P40047; physiological direction left-to-right; experimental; PMID:9473035); ALD4, Potassium-activated aldehyde dehydrogenase, mitochondrial (P46367; physiological direction left-to-right; experimental; PMID:9473035); ALD6, Magnesium-activated aldehyde dehydrogenase, cytosolic (P54115; physiological direction left-to-right; experimental; PMID:9473035)

Literature: PMID:15659684, PMID:9473035
